Organism: Homo sapiens

Complexes listed under this subunit:
- HT_SC_Cluster238: [this subunit], STT3A, STT3B [Compleat]

Subunit: RPN1